Organism: Helicobacter pylori (strain ATCC 700392 / 26695) (Campylobacter pylori)

Sub-pathway: AMP from ADP
Step 1 of 1: Adenylate kinase, gene adk (HP_0618), UniProt P56104, EC 2.7.4.3
  AMP + ATP = 2 ADP [RHEA:12973]
  Location: Cytoplasm
  Function: Catalyzes the reversible transfer of the terminal phosphate group between ATP and AMP. Plays an important role in cellular energy homeostasis and in adenine nucleotide metabolism.
  Evidence for the pathway: by sequence model

Sub-pathway: AMP from adenine
Step 1 of 1: Adenine phosphoribosyltransferase, gene apt (HP_0572), UniProt O25296, EC 2.4.2.7
  AMP + diphosphate = 5-phospho-alpha-D-ribose 1-diphosphate + adenine [RHEA:16609]
  Location: Cytoplasm
  Function: Catalyzes a salvage reaction resulting in the formation of AMP, that is energically less costly than de novo synthesis.
  Evidence for the pathway: by sequence model

Pathway: AMP biosynthesis via salvage pathway (purine metabolism) in Helicobacter pylori (strain ATCC 700392 / 26695) (Campylobacter pylori).
